Automatic matches of the figure's words to Homo sapiens gene names (unchecked): MSI1, DROSHA, DGCR8, TUT7, TUT4, INSR, IRS2, AKT2, RICTOR, CCND1, CCND3, CDK4, HMGA2
Automatic matches of the figure's words to Mus musculus gene names (unchecked): Myc, Msi1, Drosha, Dgcr8, Tut7, Tut4, Insr, Irs2, Igf1r, Akt2, Rictor, Ccnd1, Ccnd3, Cdk4, ras, Hmga2

Caption: Lin28/let-7 regulatory axis. In undifferentiated cells, Lin28 is highly expressed and blocks the biogenesis of let-7 miRNA. By binding to the pre-element of pri- or pre-let-7, neither Drosha nor Dicer can process the corresponding let-7 precursor. In addition, Lin28 recruits TUT4/TUT7 to pre-let-7 and promotes its 3′-end oligo-uridylation. Oligo-uridylated pre-let-7 cannot be cleaved by Dicer and thus serves as a signal for the cellular 3′–5′ exoribonuclease Dis3l2. Upon differentiation, Lin28 expression is reduced, which leads to increased levels of mature let-7. The latter silences gene expression of proto-oncogenes (Ras, c-Myc, Hmga2), cell cycle progression factors (Cyclin D1 and D3, Cdk4), components of the insulin-PI3K-mTOR pathway and Lin28 itself, thereby establishing a positive feedback loop. Besides its role in differentiation, a Lin28/let-7 regulatory network is apparently involved in several cellular processes such as proliferation, oncogenesis, development and physiology, as well as metabolism (recently reviewed in []).
Paper: Mechanisms of Lin28-Mediated miRNA and mRNA Regulation—A Structural and Functional Perspective. Florian Mayr, et al. Int J Mol Sci. 2013 Aug;14(8):16532-16553. PMC3759924, F2
Pathway figure: Lin28/let-7 regulatory axis
